MNXR97094: Diacylglycerol kinase (n-C16:0)

Reaction: H(+) + ADP + 1,2-dihexadecanoyl-sn-glycero-3-phosphate = 1,2-dihexadecanoyl-sn-glycerol + ATP
Mass and charge balanced.
Compounds:
- H(+) (MNXM1; mnx:PROTON), H, charge 1, SMILES [H+]
- ADP (MNXM40333; chebi:456216), C10H12N5O10P2, charge -3, SMILES NC1=NC=NC2=C1N=CN2[C@@H]1O[C@H](COP(=O)([O-])OP(=O)([O-])[O-])[C@@H](O)[C@H]1O
- 1,2-dihexadecanoyl-sn-glycero-3-phosphate (MNXM731668; chebi:72859), C35H67O8P, charge -2, SMILES CCCCCCCCCCCCCCCC(=O)OC[C@H](COP(=O)([O-])[O-])OC(=O)CCCCCCCCCCCCCCC
- 1,2-dihexadecanoyl-sn-glycerol (MNXM3132; chebi:82929), C35H68O5, charge 0, SMILES CCCCCCCCCCCCCCCC(=O)OC[C@H](CO)OC(=O)CCCCCCCCCCCCCCC
- ATP (MNXM3; chebi:30616), C10H12N5O13P3, charge -4, SMILES NC1=NC=NC2=C1N=CN2[C@@H]1O[C@H](COP(=O)([O-])OP(=O)([O-])OP(=O)([O-])[O-])[C@@H](O)[C@H]1O
EC numbers: 2.7.1.107 (diacylglycerol kinase (ATP))

The same reaction in each source database:
- BiGG DAGK160 (Diacylglycerol kinase (n-C16:0)): ADP C10H12N5O10P2 + H+ + 1,2-dihexadecanoyl-sn-glycerol 3-phosphate = 1,2-Diacyl-sn-glycerol (dihexadecanoyl, n-C16:0) + ATP C10H12N5O13P3
- BiGG DAGK160h (Diacylglycerol kinase (n-C16:0)): ADP C10H12N5O10P2 + H+ + 1,2-dihexadecanoyl-sn-glycerol 3-phosphate = 1,2-Diacyl-sn-glycerol (dihexadecanoyl, n-C16:0) + ATP C10H12N5O13P3
- Rhea 63324: 1,2-dihexadecanoyl-sn-glycerol + ATP = 1,2-dihexadecanoyl-sn-glycero-3-phosphate + ADP + H(+)
- ModelSEED rxn36694 (arachidonoyl-specific diacylglycerol kinase; 1,2-diacylglycerol kinase (ambiguous); 1,2-diacylglycerol kinase (phosphorylating) (ambiguous); ATP:1,2-diacyl-sn-glycerol 3-phosphotransferase; ATP:1,2-diacylglycerol 3-phosphotransferase; ATP:diacylglycerol phosphotransferase; DG kinase (ambiguous); DGK (ambiguous); DIACYLGLYKIN-RXN.c.metaexp.CPD0-1422_CPD66-34; diacylglycerol kinase (ATP dependent); diacylglycerol:ATP kinase; diglyceride kinase (ambiguous); sn-1,2-diacylglycerol kinase (ambiguous)): ATP + 1,2-dipalmitoylglycerol = ADP + H+ + dipalmitoyl phosphatidate
- ModelSEED rxn36695 (arachidonoyl-specific diacylglycerol kinase; 1,2-diacylglycerol kinase (ambiguous); 1,2-diacylglycerol kinase (phosphorylating) (ambiguous); ATP:1,2-diacyl-sn-glycerol 3-phosphotransferase; ATP:1,2-diacylglycerol 3-phosphotransferase; ATP:diacylglycerol phosphotransferase; DG kinase (ambiguous); DGK (ambiguous); DIACYLGLYKIN-RXN.e.metaexp.CPD0-1422_CPD66-34; diacylglycerol kinase (ATP dependent); diacylglycerol:ATP kinase; diglyceride kinase (ambiguous); sn-1,2-diacylglycerol kinase (ambiguous)): ATP + 1,2-dipalmitoylglycerol = ADP + H+ + dipalmitoyl phosphatidate
- VMH DAGK160: ATP + 1,2-Diacyl-sn-glycerol (dihexadecanoyl, n-C16:0) => h + ADP + 1,2-dihexadecanoyl-sn-glycerol 3-phosphate
